2-(beta-D-Glucosyl)-sn-glycerol 3-phosphate (cpd07403) in ModelSEED biochemistry

formula C9H17O11P, charge -2, mass 333.0; SMILES O=P([O-])([O-])OC[C@@H](CO)O[C@@H]1O[C@H](CO)[C@@H](O)[C@H](O)[C@H]1O; InChIKey PLJAVYDLNJODGD-VMQOHUEUSA-L

Synonyms: 2-(beta-D-glucosyl)-sn-glycerol-3-phosphate

KEGG C10517; MetaCyc 2-BETA-D-GLUCOSYL-SN-GLYCEROL-3-PHOSPH; BiGG glcglycp

Formed in:
- Glycerol-3-phosphate + ADPglucose <=> ADP + H+ + 2-(beta-D-Glucosyl)-sn-glycerol 3-phosphate (rxn03635, EC 2.4.1.213)
Consumed in:
- H2O + 2-(beta-D-Glucosyl)-sn-glycerol 3-phosphate => Phosphate + 2-(beta-D-Glucosyl)-sn-glycerol (rxn04038, EC 3.1.3.69)